uncharacterized protein
KEGG ortholog K07129

[Functional classification]
- KEGG Orthology (KO) > Not Included in Pathway or Brite > Poorly characterized > Function unknown

[Cross-references]
- COG: COG2108
